Caption: The schematic diagram illustrating hypothesized tripartite pathway for oral–sarcopenia nexus. OHRQoL: oral health-related quality of life; SII, systemic immune-inflammation index; NLR, neutrophil lymphocyte ratio; PLR, platelet lymphocyte ratio; AST/ALT, aspartate aminotransferase/alanine aminotransferase; A/G, albumin/globulin
Paper: Oral–Sarcopenia nexus in health disparities: chewing and blood mediated pathways in a Chinese aging cohort. Yong Xiang, et al. BMC Oral Health. 2025;25(NA). PMC12577094, F1
Pathway figure: Schematic diagram illustrating hypothesized tripartite pathway for oral–sarcopenia nexus
